Peptidoglycan recycling in Salmonella paratyphi B (strain ATCC BAA-1250 / SPB7)

Class: Cell wall biogenesis

Member: Anhydro-N-acetylmuramic acid kinase, gene anmK (SPAB_01875), UniProt A9N037, EC 2.7.1.170
  1,6-anhydro-N-acetyl-beta-muramate + ATP + H2O = N-acetyl-D-muramate 6-phosphate + ADP + H(+) [RHEA:24952]
  Function: Catalyzes the specific phosphorylation of 1,6-anhydro-N-acetylmuramic acid (anhMurNAc) with the simultaneous cleavage of the 1,6-anhydro ring, generating MurNAc-6-P. Is required for the utilization of anhMurNAc either imported from the medium or derived from its own cell wall murein, and thus plays a role in cell wall recycling.
  Evidence for the pathway: by sequence model
Member: N-acetylmuramic acid 6-phosphate etherase, gene murQ (SPAB_00355), UniProt A9N1U1, EC 4.2.1.126
  N-acetyl-D-muramate 6-phosphate + H2O = N-acetyl-D-glucosamine 6-phosphate + (R)-lactate [RHEA:26410]
  Evidence for the pathway: by sequence model
Member: N-acetyl-D-glucosamine kinase, gene nagK (SPAB_02298), UniProt A9N4M6, EC 2.7.1.59
  N-acetyl-D-glucosamine + ATP = N-acetyl-D-glucosamine 6-phosphate + ADP + H(+) [RHEA:17417]
  Function: Catalyzes the phosphorylation of N-acetyl-D-glucosamine (GlcNAc) derived from cell-wall degradation, yielding GlcNAc-6-P.
  Evidence for the pathway: by sequence model
Member: Beta-hexosaminidase, gene nagZ (SPAB_02313), UniProt A9N5J6, EC 3.2.1.52
  Hydrolysis of terminal non-reducing N-acetyl-D-hexosamine residues in N-acetyl-beta-D-hexosaminides.
  Location: Cytoplasm
  Evidence for the pathway: by sequence model
